Pathway figure: Metabolic pathways of glutathione and expression profile of related genes
Paper: Comparative physiology and transcriptome response patterns in cold-tolerant and cold-sensitive varieties of Solanum melongena. Peng cai, et al. BMC Plant Biol. 2024;24(NA). PMC11003173, F5
Text mining of the figure suggests these Homo sapiens genes: OPLAH, GSS, GSR

Caption: Metabolic pathways of glutathione and expression profile of related genes. GST, glutathione S-transferase; GSS, glutathione synthetase; GPX, glutathione peroxidase; GSR, glutathione reductase; gshA, glutamate–cysteine ligase; OPLAH, 5-oxoprolinase (ATP-hydrolysing)
